Reaction: Cyanide + 5-Methyl-2-hexanone <-> (2S)-2-Hydroxy-2,5-dimethylhexanenitrile (SABIO-RK)

Baliospermum montanum: (S)-hydroxynitrile lyase (EC 4.1.2.47), bmhnl (D1MX73). Source: S-selective hydroxynitrile lyase from a plant Baliospermum montanum: molecular characterization of recombinant enzyme (PMID 21352863).
  Cyanide + 5-Methyl-2-hexanone => (2S)-2-Hydroxy-2,5-dimethylhexanenitrile; tissue leaf; rate law Michaelis-Menten; recombinant; pH 4, 25 °C; kcat 2.78 s^-1, kcat/Km(5-Methyl-2-hexanone) 58 M^-1 s^-1, Km(5-Methyl-2-hexanone) 0.0479 M, Vmax 9.45e-05 mol s^-1 g^-1